Organism: Prochlorococcus marinus (strain NATL1A)

Member: Cobyric acid synthase, gene cobQ (NATL1_16121), UniProt A2C3V9
  Function: Catalyzes amidations at positions B, D, E, and G on adenosylcobyrinic A,C-diamide. NH(2) groups are provided by glutamine, and one molecule of ATP is hydrogenolyzed for each amidation.
  Evidence for the pathway: by sequence model

Sub-pathway: cob(II)yrinate a,c-diamide from sirohydrochlorin (anaerobic route)
Step 6 of 10: Cobalt-precorrin-5B C(1)-methyltransferase, gene cbiD (NATL1_00341), UniProt A2BZD8, EC 2.1.1.195
  Co-precorrin-5B + S-adenosyl-L-methionine = Co-precorrin-6A + S-adenosyl-L-homocysteine [RHEA:26285]
  Evidence for the pathway: by sequence model

Pathway: adenosylcobalamin biosynthesis (cofactor biosynthesis) in Prochlorococcus marinus (strain NATL1A).
